One subsystem of Fuentealb2016 - Genome-scale metabolic reconstruction (iPF215) of Piscirickettsia salmonis LF-89 (BioModels MODEL1610250000), a genome-scale metabolic model of Piscirickettsia salmonis: 4 reactions and 3 genes.

- AMP + H2O (cpd00001_c0_c) → H+ (cpd00067_c0_c) + Adenosine + Phosphate (cpd00009_c0_c) in the cytoplasm. Adenosine 5'-monophosphate phosphohydrolase (EC 3.1.3.5), encoded by 0000000.0.peg.199.
- AMP + ATP → 2 ADP (cpd00008_c0_c) in the cytoplasm. ATP:AMP phosphotransferase (EC 2.7.4.3), encoded by 0000000.0.peg.1248.
- IMP + H2O (cpd00001_c0_c) → H+ (cpd00067_c0_c) + Inosine + Phosphate (cpd00009_c0_c) in the cytoplasm. Inosine 5'-monophosphate phosphohydrolase (EC 3.1.3.5, 3.1.3.99), encoded by 0000000.0.peg.199.
- Inosine + ATP → IMP + ADP (cpd00008_c0_c) in the cytoplasm. ATP:inosine 5'-phosphotransferase (EC 2.7.1.73), encoded by 0000000.0.peg.1100.

Genes: 0000000.0.peg.199, 0000000.0.peg.1100, 0000000.0.peg.1248

Subsystem: biosintesis purina A